A biochemical reaction

Equation:
Choline + Oxygen <=> Betaine aldehyde + Hydrogen peroxide

Compounds:
- Oxygen (C00007, O2)
- Hydrogen peroxide (C00027, H2O2)
- Choline (C00114, C5H14NO)
- Betaine aldehyde (C00576, C5H12NO)

Substrate-product pairs:
- Choline / Betaine aldehyde (RC00087)
- Oxygen / Hydrogen peroxide (RC02755)

Pathways:
- Glycine, serine and threonine metabolism (map00260)
- One carbon pool by folate (map00670)
- Metabolic pathways (map01100)

Modules:
- Betaine biosynthesis, choline => betaine (M00555)

This reaction is choline:oxygen 1-oxidoreductase.
KEGG reaction R01022

Enzymes:
- choline oxidase (EC 1.1.3.17)

Orthologs:
- choline oxidase (codA, K17755)

Comment:
- the first step of two-step reaction (see R08212, R01022+R08211)
- subsequently  R08211

Cross-references:
- RHEA: 13508
